protein tyrosine phosphatase TpbA (tpbA, PA3885)

Organism: Pseudomonas aeruginosa PAO1
Location: Periplasmic
General function: dephosphorylation
Specific function: protein tyrosine phosphatase activity, phosphatase activity, protein tyrosine phosphatase activity